Proline biosynthetic process (Mouse)
GO-CAM causal activity model. Organism: Mus musculus.
Gene products: Aldh18a1, Pycr1, Pycr2

Activities in causal order:
1. delta1-pyrroline-5-carboxylate synthetase (NADP+) activity, enabled by Aldh18a1 [PMID 10037775]
   hydron + NADPH + L-glutamate(1-) + ATP(4-) => NADP(+) + hydrogenphosphate + ADP(3-) + L-glutamic 5-semialdehyde zwitterion
   occurs in: mitochondrion [PMID 40355545]
   part of: L-proline biosynthetic process [PMID 10037775]
   is constitutively upstream of step 3 (Pycr2 pyrroline-5-carboxylate reductase activity); step 2 (Pycr1 pyrroline-5-carboxylate reductase activity)

2. pyrroline-5-carboxylate reductase activity, enabled by Pycr1 [PMID 37432745]
   hydron + (S)-1-pyrroline-5-carboxylate + NADH(2-) => NAD(1-) + L-proline zwitterion
   occurs in: mitochondrial matrix (part of mitochondrion) [PMID 27796797, PMID 33734376]
   part of: L-proline biosynthetic process [PMID 37432745]

3. pyrroline-5-carboxylate reductase activity, enabled by Pycr2 [PMID 33734376]
   hydron + (S)-1-pyrroline-5-carboxylate + NADH(2-) => NAD(1-) + L-proline zwitterion
   occurs in: mitochondrial matrix (part of mitochondrion) [PMID 33734376]
   part of: L-proline biosynthetic process [PMID 33734376]